Organism: Corynebacterium diphtheriae (strain ATCC 700971 / NCTC 13129 / Biotype gravis)

Member: Thymidylate synthase, gene thyA (DIP0825), UniProt Q6NIF2, EC 2.1.1.45
  dUMP + (6R)-5,10-methylene-5,6,7,8-tetrahydrofolate = 7,8-dihydrofolate + dTMP [RHEA:12104]
  Location: Cytoplasm
  Evidence for the pathway: by sequence model
Member: Flavin-dependent thymidylate synthase, gene thyX (DIP1465), UniProt Q6NGP3, EC 2.1.1.148
  dUMP + (6R)-5,10-methylene-5,6,7,8-tetrahydrofolate + NADPH + H(+) = dTMP + (6S)-5,6,7,8-tetrahydrofolate + NADP(+) [RHEA:29043]
  Cofactors: FAD
  Evidence for the pathway: by sequence model

Pathway: dTTP biosynthesis (pyrimidine metabolism) in Corynebacterium diphtheriae (strain ATCC 700971 / NCTC 13129 / Biotype gravis).
